galactosylcyclitol biosynthesis

4 reactions in ModelSEED biochemistry, ordered through shared intermediates.

1. RXN-8277.c (rxn24744): Galactinol + D-Pinitol <=> L-Inositol + O-alpha-D-galactopyranosyl-(1->2)-4-O-methyl-chiro-inositol. EC 2.4.1.-; dG'0 0.3 +/- 0.3 kcal/mol (eQuilibrator)
2. RXN-8279.c (rxn24746): Galactinol + O-alpha-D-galactopyranosyl-(1->2)-4-O-methyl-chiro-inositol <=> L-Inositol + O-alpha-D-galactopyranosyl-(1->6)-O-alpha-D-galactopyranosyl-(1->2)-4-O-methyl-chiro-inositol. EC 2.4.1.-; dG'0 -1.2 +/- 0.3 kcal/mol (eQuilibrator)
3. RXN-8278.c (rxn24745): Galactinol + D-Pinitol <=> L-Inositol + O-alpha-D-galactopyranosyl-(1->2)-3-O-methyl-chiro-inositol. EC 2.4.1.-; dG'0 0.3 +/- 0.3 kcal/mol (eQuilibrator)
4. RXN-8281.c (rxn24747): Galactinol + 4-O-Methyl-myo-inositol <=> L-Inositol + D-galactosylononitol. EC 2.4.1.-; dG'0 0.3 +/- 0.3 kcal/mol (eQuilibrator)

Classes: Cyclitol Biosynthesis; Sugar Alcohol Biosynthesis; Sugar Derivative Biosynthesis; Secondary Metabolite Biosynthesis